A KEGG ortholog group

[Functional classification]
* KEGG Orthology (KO) > Brite Hierarchies > Protein families: genetic information processing > Chaperones and folding catalysts
* Chaperones and folding catalysts > Protein folding catalysts > Protein disulfide isomerase

This ortholog is glutaredoxin 2.
KEGG ortholog K03675
Symbol: grxB

[Genes in model organisms]
* Escherichia coli K-12 MG1655: grxB

[Cross-references]
* COG: COG2999

[References]
* Stroher E and Millar AH. The biological roles of glutaredoxins. Biochem J 446:333-48 (2012) PMID:22928493
* Gildenhuys S et al. Stability and unfolding of reduced Escherichia coli glutaredoxin 2: a monomeric structural homologue of the glutathione transferase family. Biochemistry 47:10801-8 (2008) PMID:18788752
